ZDB-PUB-120830-29 olfm1a and axonogenesis
Organism: Danio rerio
Type: Gene Ontology causal activity model
Gene products: olfm1a

Activities:
1. activity of olfm1a [mutant phenotype: PMID 22923615]
   is causally upstream of or within, positive effect (+) axonogenesis [mutant phenotype: PMID 22923615]
Other statements:
- axonogenesis
- molecular_function
- olfm1a